Curated chemical-gene interactions, Comparative Toxicogenomics Database (part 7 of 16)
Organism: Mus musculus

- [2,4,4'-trichlorobiphenyl co-treated with the compound co-treated with 2,4,5,2',5'-pentachlorobiphenyl co-treated with 2,2',3',4,4',5-hexachlorobiphenyl co-treated with 2,4,5,2',4',5'-hexachlorobiphenyl co-treated with PCB 180] results in increased expression of HIVEP1 mRNA (PMID 25510870)
- [2,4,4'-trichlorobiphenyl co-treated with the compound co-treated with 2,4,5,2',5'-pentachlorobiphenyl co-treated with 2,2',3',4,4',5-hexachlorobiphenyl co-treated with 2,4,5,2',4',5'-hexachlorobiphenyl co-treated with PCB 180] results in increased expression of HJURP mRNA (PMID 25510870)
- [2,4,4'-trichlorobiphenyl co-treated with the compound co-treated with 2,4,5,2',5'-pentachlorobiphenyl co-treated with 2,2',3',4,4',5-hexachlorobiphenyl co-treated with 2,4,5,2',4',5'-hexachlorobiphenyl co-treated with PCB 180] results in decreased expression of HJV mRNA (PMID 25510870)
- [2,4,4'-trichlorobiphenyl co-treated with the compound co-treated with 2,4,5,2',5'-pentachlorobiphenyl co-treated with 2,2',3',4,4',5-hexachlorobiphenyl co-treated with 2,4,5,2',4',5'-hexachlorobiphenyl co-treated with PCB 180] results in decreased expression of HMGA1 mRNA (PMID 25510870)
- [2,4,4'-trichlorobiphenyl co-treated with the compound co-treated with 2,4,5,2',5'-pentachlorobiphenyl co-treated with 2,2',3',4,4',5-hexachlorobiphenyl co-treated with 2,4,5,2',4',5'-hexachlorobiphenyl co-treated with PCB 180] results in increased expression of HMGB2 mRNA (PMID 25510870)
- [2,4,4'-trichlorobiphenyl co-treated with the compound co-treated with 2,4,5,2',5'-pentachlorobiphenyl co-treated with 2,2',3',4,4',5-hexachlorobiphenyl co-treated with 2,4,5,2',4',5'-hexachlorobiphenyl co-treated with PCB 180] results in increased expression of HMGB3 mRNA (PMID 25510870)
- [2,4,4'-trichlorobiphenyl co-treated with the compound co-treated with 2,4,5,2',5'-pentachlorobiphenyl co-treated with 2,2',3',4,4',5-hexachlorobiphenyl co-treated with 2,4,5,2',4',5'-hexachlorobiphenyl co-treated with PCB 180] results in increased expression of HMMR mRNA (PMID 25510870)
- [2,4,4'-trichlorobiphenyl co-treated with the compound co-treated with 2,4,5,2',5'-pentachlorobiphenyl co-treated with 2,2',3',4,4',5-hexachlorobiphenyl co-treated with 2,4,5,2',4',5'-hexachlorobiphenyl co-treated with PCB 180] results in decreased expression of HNF1A mRNA (PMID 25510870)
- [2,4,4'-trichlorobiphenyl co-treated with the compound co-treated with 2,4,5,2',5'-pentachlorobiphenyl co-treated with 2,2',3',4,4',5-hexachlorobiphenyl co-treated with 2,4,5,2',4',5'-hexachlorobiphenyl co-treated with PCB 180] results in decreased expression of HNF4G mRNA (PMID 25510870)
- [2,4,4'-trichlorobiphenyl co-treated with the compound co-treated with 2,4,5,2',5'-pentachlorobiphenyl co-treated with 2,2',3',4,4',5-hexachlorobiphenyl co-treated with 2,4,5,2',4',5'-hexachlorobiphenyl co-treated with PCB 180] results in increased expression of HNRNPDL mRNA (PMID 25510870)
- [2,4,4'-trichlorobiphenyl co-treated with the compound co-treated with 2,4,5,2',5'-pentachlorobiphenyl co-treated with 2,2',3',4,4',5-hexachlorobiphenyl co-treated with 2,4,5,2',4',5'-hexachlorobiphenyl co-treated with PCB 180] results in decreased expression of HOXA11OS mRNA (PMID 25510870)
- [2,4,4'-trichlorobiphenyl co-treated with the compound co-treated with 2,4,5,2',5'-pentachlorobiphenyl co-treated with 2,2',3',4,4',5-hexachlorobiphenyl co-treated with 2,4,5,2',4',5'-hexachlorobiphenyl co-treated with PCB 180] results in decreased expression of HOXD1 mRNA (PMID 25510870)
- [2,4,4'-trichlorobiphenyl co-treated with the compound co-treated with 2,4,5,2',5'-pentachlorobiphenyl co-treated with 2,2',3',4,4',5-hexachlorobiphenyl co-treated with 2,4,5,2',4',5'-hexachlorobiphenyl co-treated with PCB 180] results in decreased expression of HPCAL4 mRNA (PMID 25510870)
- [2,4,4'-trichlorobiphenyl co-treated with the compound co-treated with 2,4,5,2',5'-pentachlorobiphenyl co-treated with 2,2',3',4,4',5-hexachlorobiphenyl co-treated with 2,4,5,2',4',5'-hexachlorobiphenyl co-treated with PCB 180] results in decreased expression of HRH3 mRNA (PMID 25510870)
- [2,4,4'-trichlorobiphenyl co-treated with the compound co-treated with 2,4,5,2',5'-pentachlorobiphenyl co-treated with 2,2',3',4,4',5-hexachlorobiphenyl co-treated with 2,4,5,2',4',5'-hexachlorobiphenyl co-treated with PCB 180] results in decreased expression of HS3ST1 mRNA (PMID 25510870)
- [2,4,4'-trichlorobiphenyl co-treated with the compound co-treated with 2,4,5,2',5'-pentachlorobiphenyl co-treated with 2,2',3',4,4',5-hexachlorobiphenyl co-treated with 2,4,5,2',4',5'-hexachlorobiphenyl co-treated with PCB 180] results in decreased expression of HS3ST2 mRNA (PMID 25510870)
- [2,4,4'-trichlorobiphenyl co-treated with the compound co-treated with 2,4,5,2',5'-pentachlorobiphenyl co-treated with 2,2',3',4,4',5-hexachlorobiphenyl co-treated with 2,4,5,2',4',5'-hexachlorobiphenyl co-treated with PCB 180] results in increased expression of HSD11B2 mRNA (PMID 25510870)
- [2,4,4'-trichlorobiphenyl co-treated with the compound co-treated with 2,4,5,2',5'-pentachlorobiphenyl co-treated with 2,2',3',4,4',5-hexachlorobiphenyl co-treated with 2,4,5,2',4',5'-hexachlorobiphenyl co-treated with PCB 180] results in decreased expression of HSF3 mRNA (PMID 25510870)
- [2,4,4'-trichlorobiphenyl co-treated with the compound co-treated with 2,4,5,2',5'-pentachlorobiphenyl co-treated with 2,2',3',4,4',5-hexachlorobiphenyl co-treated with 2,4,5,2',4',5'-hexachlorobiphenyl co-treated with PCB 180] results in decreased expression of HTR1B mRNA (PMID 25510870)
- [2,4,4'-trichlorobiphenyl co-treated with the compound co-treated with 2,4,5,2',5'-pentachlorobiphenyl co-treated with 2,2',3',4,4',5-hexachlorobiphenyl co-treated with 2,4,5,2',4',5'-hexachlorobiphenyl co-treated with PCB 180] results in decreased expression of HTR2C mRNA (PMID 25510870)
- [2,4,4'-trichlorobiphenyl co-treated with the compound co-treated with 2,4,5,2',5'-pentachlorobiphenyl co-treated with 2,2',3',4,4',5-hexachlorobiphenyl co-treated with 2,4,5,2',4',5'-hexachlorobiphenyl co-treated with PCB 180] results in decreased expression of HTR4 mRNA (PMID 25510870)
- [2,4,4'-trichlorobiphenyl co-treated with the compound co-treated with 2,4,5,2',5'-pentachlorobiphenyl co-treated with 2,2',3',4,4',5-hexachlorobiphenyl co-treated with 2,4,5,2',4',5'-hexachlorobiphenyl co-treated with PCB 180] results in increased expression of HUNK mRNA (PMID 25510870)
- [2,4,4'-trichlorobiphenyl co-treated with the compound co-treated with 2,4,5,2',5'-pentachlorobiphenyl co-treated with 2,2',3',4,4',5-hexachlorobiphenyl co-treated with 2,4,5,2',4',5'-hexachlorobiphenyl co-treated with PCB 180] results in decreased expression of IAPP mRNA (PMID 25510870)
- [2,4,4'-trichlorobiphenyl co-treated with the compound co-treated with 2,4,5,2',5'-pentachlorobiphenyl co-treated with 2,2',3',4,4',5-hexachlorobiphenyl co-treated with 2,4,5,2',4',5'-hexachlorobiphenyl co-treated with PCB 180] results in decreased expression of ICE2 mRNA (PMID 25510870)
- [2,4,4'-trichlorobiphenyl co-treated with the compound co-treated with 2,4,5,2',5'-pentachlorobiphenyl co-treated with 2,2',3',4,4',5-hexachlorobiphenyl co-treated with 2,4,5,2',4',5'-hexachlorobiphenyl co-treated with PCB 180] results in decreased expression of IFIH1 mRNA (PMID 25510870)
- [2,4,4'-trichlorobiphenyl co-treated with the compound co-treated with 2,4,5,2',5'-pentachlorobiphenyl co-treated with 2,2',3',4,4',5-hexachlorobiphenyl co-treated with 2,4,5,2',4',5'-hexachlorobiphenyl co-treated with PCB 180] results in decreased expression of IFNA13 mRNA (PMID 25510870)
- [2,4,4'-trichlorobiphenyl co-treated with the compound co-treated with 2,4,5,2',5'-pentachlorobiphenyl co-treated with 2,2',3',4,4',5-hexachlorobiphenyl co-treated with 2,4,5,2',4',5'-hexachlorobiphenyl co-treated with PCB 180] results in decreased expression of IFT88OS mRNA (PMID 25510870)
- [2,4,4'-trichlorobiphenyl co-treated with the compound co-treated with 2,4,5,2',5'-pentachlorobiphenyl co-treated with 2,2',3',4,4',5-hexachlorobiphenyl co-treated with 2,4,5,2',4',5'-hexachlorobiphenyl co-treated with PCB 180] results in increased expression of IGF1OS mRNA (PMID 25510870)
- [2,4,4'-trichlorobiphenyl co-treated with the compound co-treated with 2,4,5,2',5'-pentachlorobiphenyl co-treated with 2,2',3',4,4',5-hexachlorobiphenyl co-treated with 2,4,5,2',4',5'-hexachlorobiphenyl co-treated with PCB 180] results in increased expression of IGFBPL1 mRNA (PMID 25510870)
- the compound inhibits the reaction [3,4,5,3',4'-pentachlorobiphenyl inhibits the reaction [Lipopolysaccharides results in increased expression of IGH mRNA]] (PMID 12628580)
- the compound inhibits the reaction [Tetrachlorodibenzodioxin inhibits the reaction [Lipopolysaccharides results in increased expression of IGH mRNA]] (PMID 12628580)
- [2,4,4'-trichlorobiphenyl co-treated with the compound co-treated with 2,4,5,2',5'-pentachlorobiphenyl co-treated with 2,2',3',4,4',5-hexachlorobiphenyl co-treated with 2,4,5,2',4',5'-hexachlorobiphenyl co-treated with PCB 180] results in decreased expression of IGKV6-20 mRNA (PMID 25510870)
- [2,4,4'-trichlorobiphenyl co-treated with the compound co-treated with 2,4,5,2',5'-pentachlorobiphenyl co-treated with 2,2',3',4,4',5-hexachlorobiphenyl co-treated with 2,4,5,2',4',5'-hexachlorobiphenyl co-treated with PCB 180] results in increased expression of IGSF10 mRNA (PMID 25510870)
- [2,4,4'-trichlorobiphenyl co-treated with the compound co-treated with 2,4,5,2',5'-pentachlorobiphenyl co-treated with 2,2',3',4,4',5-hexachlorobiphenyl co-treated with 2,4,5,2',4',5'-hexachlorobiphenyl co-treated with PCB 180] results in increased expression of IGSF9 mRNA (PMID 25510870)
- [2,4,4'-trichlorobiphenyl co-treated with the compound co-treated with 2,4,5,2',5'-pentachlorobiphenyl co-treated with 2,2',3',4,4',5-hexachlorobiphenyl co-treated with 2,4,5,2',4',5'-hexachlorobiphenyl co-treated with PCB 180] results in decreased expression of IGSF9B mRNA (PMID 25510870)
- [2,4,4'-trichlorobiphenyl co-treated with the compound co-treated with 2,4,5,2',5'-pentachlorobiphenyl co-treated with 2,2',3',4,4',5-hexachlorobiphenyl co-treated with 2,4,5,2',4',5'-hexachlorobiphenyl co-treated with PCB 180] results in decreased expression of IL17D mRNA (PMID 25510870)
- [2,4,4'-trichlorobiphenyl co-treated with the compound co-treated with 2,4,5,2',5'-pentachlorobiphenyl co-treated with 2,2',3',4,4',5-hexachlorobiphenyl co-treated with 2,4,5,2',4',5'-hexachlorobiphenyl co-treated with PCB 180] results in decreased expression of IL17RB mRNA (PMID 25510870)
- [2,4,4'-trichlorobiphenyl co-treated with the compound co-treated with 2,4,5,2',5'-pentachlorobiphenyl co-treated with 2,2',3',4,4',5-hexachlorobiphenyl co-treated with 2,4,5,2',4',5'-hexachlorobiphenyl co-treated with PCB 180] results in decreased expression of IL1RAPL1 mRNA (PMID 25510870)
- [2,4,4'-trichlorobiphenyl co-treated with the compound co-treated with 2,4,5,2',5'-pentachlorobiphenyl co-treated with 2,2',3',4,4',5-hexachlorobiphenyl co-treated with 2,4,5,2',4',5'-hexachlorobiphenyl co-treated with PCB 180] results in decreased expression of IL23A mRNA (PMID 25510870)
- [2,4,4'-trichlorobiphenyl co-treated with the compound co-treated with 2,4,5,2',5'-pentachlorobiphenyl co-treated with 2,2',3',4,4',5-hexachlorobiphenyl co-treated with 2,4,5,2',4',5'-hexachlorobiphenyl co-treated with PCB 180] results in increased expression of IL2RA mRNA (PMID 25510870)
- [2,4,4'-trichlorobiphenyl co-treated with the compound co-treated with 2,4,5,2',5'-pentachlorobiphenyl co-treated with 2,2',3',4,4',5-hexachlorobiphenyl co-treated with 2,4,5,2',4',5'-hexachlorobiphenyl co-treated with PCB 180] results in increased expression of IL2RB mRNA (PMID 25510870)
- [2,4,4'-trichlorobiphenyl co-treated with the compound co-treated with 2,4,5,2',5'-pentachlorobiphenyl co-treated with 2,2',3',4,4',5-hexachlorobiphenyl co-treated with 2,4,5,2',4',5'-hexachlorobiphenyl co-treated with PCB 180] results in decreased expression of IL4RA mRNA (PMID 25510870)
- [2,4,4'-trichlorobiphenyl co-treated with the compound co-treated with 2,4,5,2',5'-pentachlorobiphenyl co-treated with 2,2',3',4,4',5-hexachlorobiphenyl co-treated with 2,4,5,2',4',5'-hexachlorobiphenyl co-treated with PCB 180] results in decreased expression of IL7 mRNA (PMID 25510870)
- [2,4,4'-trichlorobiphenyl co-treated with the compound co-treated with 2,4,5,2',5'-pentachlorobiphenyl co-treated with 2,2',3',4,4',5-hexachlorobiphenyl co-treated with 2,4,5,2',4',5'-hexachlorobiphenyl co-treated with PCB 180] results in decreased expression of ILRUN mRNA (PMID 25510870)
- [2,4,4'-trichlorobiphenyl co-treated with the compound co-treated with 2,4,5,2',5'-pentachlorobiphenyl co-treated with 2,2',3',4,4',5-hexachlorobiphenyl co-treated with 2,4,5,2',4',5'-hexachlorobiphenyl co-treated with PCB 180] results in increased expression of INCENP mRNA (PMID 25510870)
- [2,4,4'-trichlorobiphenyl co-treated with the compound co-treated with 2,4,5,2',5'-pentachlorobiphenyl co-treated with 2,2',3',4,4',5-hexachlorobiphenyl co-treated with 2,4,5,2',4',5'-hexachlorobiphenyl co-treated with PCB 180] results in increased expression of ING5 mRNA (PMID 25510870)
- [2,4,4'-trichlorobiphenyl co-treated with the compound co-treated with 2,4,5,2',5'-pentachlorobiphenyl co-treated with 2,2',3',4,4',5-hexachlorobiphenyl co-treated with 2,4,5,2',4',5'-hexachlorobiphenyl co-treated with PCB 180] results in decreased expression of INHBE mRNA (PMID 25510870)
- [2,4,4'-trichlorobiphenyl co-treated with the compound co-treated with 2,4,5,2',5'-pentachlorobiphenyl co-treated with 2,2',3',4,4',5-hexachlorobiphenyl co-treated with 2,4,5,2',4',5'-hexachlorobiphenyl co-treated with PCB 180] results in increased expression of INO80D mRNA (PMID 25510870)
- [2,4,4'-trichlorobiphenyl co-treated with the compound co-treated with 2,4,5,2',5'-pentachlorobiphenyl co-treated with 2,2',3',4,4',5-hexachlorobiphenyl co-treated with 2,4,5,2',4',5'-hexachlorobiphenyl co-treated with PCB 180] results in decreased expression of INPP4A mRNA (PMID 25510870)
- [2,4,4'-trichlorobiphenyl co-treated with the compound co-treated with 2,4,5,2',5'-pentachlorobiphenyl co-treated with 2,2',3',4,4',5-hexachlorobiphenyl co-treated with 2,4,5,2',4',5'-hexachlorobiphenyl co-treated with PCB 180] results in decreased expression of INPP5A mRNA (PMID 25510870)
- [2,4,4'-trichlorobiphenyl co-treated with the compound co-treated with 2,4,5,2',5'-pentachlorobiphenyl co-treated with 2,2',3',4,4',5-hexachlorobiphenyl co-treated with 2,4,5,2',4',5'-hexachlorobiphenyl co-treated with PCB 180] results in increased expression of INSM1 mRNA (PMID 25510870)
- [2,4,4'-trichlorobiphenyl co-treated with the compound co-treated with 2,4,5,2',5'-pentachlorobiphenyl co-treated with 2,2',3',4,4',5-hexachlorobiphenyl co-treated with 2,4,5,2',4',5'-hexachlorobiphenyl co-treated with PCB 180] results in increased expression of INSM2 mRNA (PMID 25510870)
- [2,4,4'-trichlorobiphenyl co-treated with the compound co-treated with 2,4,5,2',5'-pentachlorobiphenyl co-treated with 2,2',3',4,4',5-hexachlorobiphenyl co-treated with 2,4,5,2',4',5'-hexachlorobiphenyl co-treated with PCB 180] results in increased expression of INTS11 mRNA (PMID 25510870)
- [2,4,4'-trichlorobiphenyl co-treated with the compound co-treated with 2,4,5,2',5'-pentachlorobiphenyl co-treated with 2,2',3',4,4',5-hexachlorobiphenyl co-treated with 2,4,5,2',4',5'-hexachlorobiphenyl co-treated with PCB 180] results in increased expression of INTS7 mRNA (PMID 25510870)
- [2,4,4'-trichlorobiphenyl co-treated with the compound co-treated with 2,4,5,2',5'-pentachlorobiphenyl co-treated with 2,2',3',4,4',5-hexachlorobiphenyl co-treated with 2,4,5,2',4',5'-hexachlorobiphenyl co-treated with PCB 180] results in increased expression of INTU mRNA (PMID 25510870)
- [2,4,4'-trichlorobiphenyl co-treated with the compound co-treated with 2,4,5,2',5'-pentachlorobiphenyl co-treated with 2,2',3',4,4',5-hexachlorobiphenyl co-treated with 2,4,5,2',4',5'-hexachlorobiphenyl co-treated with PCB 180] results in decreased expression of IPCEF1 mRNA (PMID 25510870)
- [2,4,4'-trichlorobiphenyl co-treated with the compound co-treated with 2,4,5,2',5'-pentachlorobiphenyl co-treated with 2,2',3',4,4',5-hexachlorobiphenyl co-treated with 2,4,5,2',4',5'-hexachlorobiphenyl co-treated with PCB 180] results in decreased expression of IPW mRNA (PMID 25510870)
- [2,4,4'-trichlorobiphenyl co-treated with the compound co-treated with 2,4,5,2',5'-pentachlorobiphenyl co-treated with 2,2',3',4,4',5-hexachlorobiphenyl co-treated with 2,4,5,2',4',5'-hexachlorobiphenyl co-treated with PCB 180] results in increased expression of IQGAP3 mRNA (PMID 25510870)
- [2,4,4'-trichlorobiphenyl co-treated with the compound co-treated with 2,4,5,2',5'-pentachlorobiphenyl co-treated with 2,2',3',4,4',5-hexachlorobiphenyl co-treated with 2,4,5,2',4',5'-hexachlorobiphenyl co-treated with PCB 180] results in decreased expression of IQSEC3 mRNA (PMID 25510870)
- [2,4,4'-trichlorobiphenyl co-treated with the compound co-treated with 2,4,5,2',5'-pentachlorobiphenyl co-treated with 2,2',3',4,4',5-hexachlorobiphenyl co-treated with 2,4,5,2',4',5'-hexachlorobiphenyl co-treated with PCB 180] results in decreased expression of IRAG1 mRNA (PMID 25510870)
- [2,4,4'-trichlorobiphenyl co-treated with the compound co-treated with 2,4,5,2',5'-pentachlorobiphenyl co-treated with 2,2',3',4,4',5-hexachlorobiphenyl co-treated with 2,4,5,2',4',5'-hexachlorobiphenyl co-treated with PCB 180] results in decreased expression of IRAK2 mRNA (PMID 25510870)
- [2,4,4'-trichlorobiphenyl co-treated with the compound co-treated with 2,4,5,2',5'-pentachlorobiphenyl co-treated with 2,2',3',4,4',5-hexachlorobiphenyl co-treated with 2,4,5,2',4',5'-hexachlorobiphenyl co-treated with PCB 180] results in decreased expression of IRS3 mRNA (PMID 25510870)
- [2,4,4'-trichlorobiphenyl co-treated with the compound co-treated with 2,4,5,2',5'-pentachlorobiphenyl co-treated with 2,2',3',4,4',5-hexachlorobiphenyl co-treated with 2,4,5,2',4',5'-hexachlorobiphenyl co-treated with PCB 180] results in decreased expression of ISCA1 mRNA (PMID 25510870)
- [2,4,4'-trichlorobiphenyl co-treated with the compound co-treated with 2,4,5,2',5'-pentachlorobiphenyl co-treated with 2,2',3',4,4',5-hexachlorobiphenyl co-treated with 2,4,5,2',4',5'-hexachlorobiphenyl co-treated with PCB 180] results in decreased expression of ISM2 mRNA (PMID 25510870)
- [2,4,4'-trichlorobiphenyl co-treated with the compound co-treated with 2,4,5,2',5'-pentachlorobiphenyl co-treated with 2,2',3',4,4',5-hexachlorobiphenyl co-treated with 2,4,5,2',4',5'-hexachlorobiphenyl co-treated with PCB 180] results in increased expression of ITGA4 mRNA (PMID 25510870)
- [2,4,4'-trichlorobiphenyl co-treated with the compound co-treated with 2,4,5,2',5'-pentachlorobiphenyl co-treated with 2,2',3',4,4',5-hexachlorobiphenyl co-treated with 2,4,5,2',4',5'-hexachlorobiphenyl co-treated with PCB 180] results in decreased expression of ITGAD mRNA (PMID 25510870)
- [2,4,4'-trichlorobiphenyl co-treated with the compound co-treated with 2,4,5,2',5'-pentachlorobiphenyl co-treated with 2,2',3',4,4',5-hexachlorobiphenyl co-treated with 2,4,5,2',4',5'-hexachlorobiphenyl co-treated with PCB 180] results in decreased expression of ITPKA mRNA (PMID 25510870)
- [2,4,4'-trichlorobiphenyl co-treated with the compound co-treated with 2,4,5,2',5'-pentachlorobiphenyl co-treated with 2,2',3',4,4',5-hexachlorobiphenyl co-treated with 2,4,5,2',4',5'-hexachlorobiphenyl co-treated with PCB 180] results in decreased expression of ITPR1 mRNA (PMID 25510870)
- [2,4,4'-trichlorobiphenyl co-treated with the compound co-treated with 2,4,5,2',5'-pentachlorobiphenyl co-treated with 2,2',3',4,4',5-hexachlorobiphenyl co-treated with 2,4,5,2',4',5'-hexachlorobiphenyl co-treated with PCB 180] results in decreased expression of ITPRID1 mRNA (PMID 25510870)
- [2,4,4'-trichlorobiphenyl co-treated with the compound co-treated with 2,4,5,2',5'-pentachlorobiphenyl co-treated with 2,2',3',4,4',5-hexachlorobiphenyl co-treated with 2,4,5,2',4',5'-hexachlorobiphenyl co-treated with PCB 180] results in increased expression of ITSN1 mRNA (PMID 25510870)
- [2,4,4'-trichlorobiphenyl co-treated with the compound co-treated with 2,4,5,2',5'-pentachlorobiphenyl co-treated with 2,2',3',4,4',5-hexachlorobiphenyl co-treated with 2,4,5,2',4',5'-hexachlorobiphenyl co-treated with PCB 180] results in increased expression of IWS1 mRNA (PMID 25510870)
- [2,4,4'-trichlorobiphenyl co-treated with the compound co-treated with 2,4,5,2',5'-pentachlorobiphenyl co-treated with 2,2',3',4,4',5-hexachlorobiphenyl co-treated with 2,4,5,2',4',5'-hexachlorobiphenyl co-treated with PCB 180] results in decreased expression of JPH1 mRNA (PMID 25510870)
- [2,4,4'-trichlorobiphenyl co-treated with the compound co-treated with 2,4,5,2',5'-pentachlorobiphenyl co-treated with 2,2',3',4,4',5-hexachlorobiphenyl co-treated with 2,4,5,2',4',5'-hexachlorobiphenyl co-treated with PCB 180] results in decreased expression of JPH3 mRNA (PMID 25510870)
- [2,4,4'-trichlorobiphenyl co-treated with the compound co-treated with 2,4,5,2',5'-pentachlorobiphenyl co-treated with 2,2',3',4,4',5-hexachlorobiphenyl co-treated with 2,4,5,2',4',5'-hexachlorobiphenyl co-treated with PCB 180] results in decreased expression of KALRN mRNA (PMID 25510870)
- [2,4,4'-trichlorobiphenyl co-treated with the compound co-treated with 2,4,5,2',5'-pentachlorobiphenyl co-treated with 2,2',3',4,4',5-hexachlorobiphenyl co-treated with 2,4,5,2',4',5'-hexachlorobiphenyl co-treated with PCB 180] results in increased expression of KANTR mRNA (PMID 25510870)
- [2,4,4'-trichlorobiphenyl co-treated with the compound co-treated with 2,4,5,2',5'-pentachlorobiphenyl co-treated with 2,2',3',4,4',5-hexachlorobiphenyl co-treated with 2,4,5,2',4',5'-hexachlorobiphenyl co-treated with PCB 180] results in increased expression of KAT14 mRNA (PMID 25510870)
- [2,4,4'-trichlorobiphenyl co-treated with the compound co-treated with 2,4,5,2',5'-pentachlorobiphenyl co-treated with 2,2',3',4,4',5-hexachlorobiphenyl co-treated with 2,4,5,2',4',5'-hexachlorobiphenyl co-treated with PCB 180] results in decreased expression of KBTBD12 mRNA (PMID 25510870)
- [2,4,4'-trichlorobiphenyl co-treated with the compound co-treated with 2,4,5,2',5'-pentachlorobiphenyl co-treated with 2,2',3',4,4',5-hexachlorobiphenyl co-treated with 2,4,5,2',4',5'-hexachlorobiphenyl co-treated with PCB 180] results in decreased expression of KCNAB2 mRNA (PMID 25510870)
- [2,4,4'-trichlorobiphenyl co-treated with the compound co-treated with 2,4,5,2',5'-pentachlorobiphenyl co-treated with 2,2',3',4,4',5-hexachlorobiphenyl co-treated with 2,4,5,2',4',5'-hexachlorobiphenyl co-treated with PCB 180] results in decreased expression of KCNC3 mRNA (PMID 25510870)
- [2,4,4'-trichlorobiphenyl co-treated with the compound co-treated with 2,4,5,2',5'-pentachlorobiphenyl co-treated with 2,2',3',4,4',5-hexachlorobiphenyl co-treated with 2,4,5,2',4',5'-hexachlorobiphenyl co-treated with PCB 180] results in decreased expression of KCND2 mRNA (PMID 25510870)
- [2,4,4'-trichlorobiphenyl co-treated with the compound co-treated with 2,4,5,2',5'-pentachlorobiphenyl co-treated with 2,2',3',4,4',5-hexachlorobiphenyl co-treated with 2,4,5,2',4',5'-hexachlorobiphenyl co-treated with PCB 180] results in decreased expression of KCND3 mRNA (PMID 25510870)
- [2,4,4'-trichlorobiphenyl co-treated with the compound co-treated with 2,4,5,2',5'-pentachlorobiphenyl co-treated with 2,2',3',4,4',5-hexachlorobiphenyl co-treated with 2,4,5,2',4',5'-hexachlorobiphenyl co-treated with PCB 180] results in decreased expression of KCNE2 mRNA (PMID 25510870)
- [2,4,4'-trichlorobiphenyl co-treated with the compound co-treated with 2,4,5,2',5'-pentachlorobiphenyl co-treated with 2,2',3',4,4',5-hexachlorobiphenyl co-treated with 2,4,5,2',4',5'-hexachlorobiphenyl co-treated with PCB 180] results in decreased expression of KCNG2 mRNA (PMID 25510870)
- [2,4,4'-trichlorobiphenyl co-treated with the compound co-treated with 2,4,5,2',5'-pentachlorobiphenyl co-treated with 2,2',3',4,4',5-hexachlorobiphenyl co-treated with 2,4,5,2',4',5'-hexachlorobiphenyl co-treated with PCB 180] results in decreased expression of KCNG4 mRNA (PMID 25510870)
- [2,4,4'-trichlorobiphenyl co-treated with the compound co-treated with 2,4,5,2',5'-pentachlorobiphenyl co-treated with 2,2',3',4,4',5-hexachlorobiphenyl co-treated with 2,4,5,2',4',5'-hexachlorobiphenyl co-treated with PCB 180] results in decreased expression of KCNIP4 mRNA (PMID 25510870)
- [2,4,4'-trichlorobiphenyl co-treated with the compound co-treated with 2,4,5,2',5'-pentachlorobiphenyl co-treated with 2,2',3',4,4',5-hexachlorobiphenyl co-treated with 2,4,5,2',4',5'-hexachlorobiphenyl co-treated with PCB 180] results in decreased expression of KCNJ13 mRNA (PMID 25510870)
- [2,4,4'-trichlorobiphenyl co-treated with the compound co-treated with 2,4,5,2',5'-pentachlorobiphenyl co-treated with 2,2',3',4,4',5-hexachlorobiphenyl co-treated with 2,4,5,2',4',5'-hexachlorobiphenyl co-treated with PCB 180] results in decreased expression of KCNK12 mRNA (PMID 25510870)
- [2,4,4'-trichlorobiphenyl co-treated with the compound co-treated with 2,4,5,2',5'-pentachlorobiphenyl co-treated with 2,2',3',4,4',5-hexachlorobiphenyl co-treated with 2,4,5,2',4',5'-hexachlorobiphenyl co-treated with PCB 180] results in decreased expression of KCNMA1 mRNA (PMID 25510870)
- [2,4,4'-trichlorobiphenyl co-treated with the compound co-treated with 2,4,5,2',5'-pentachlorobiphenyl co-treated with 2,2',3',4,4',5-hexachlorobiphenyl co-treated with 2,4,5,2',4',5'-hexachlorobiphenyl co-treated with PCB 180] results in decreased expression of KCNMA1 protein (PMID 25510870)
- [2,4,4'-trichlorobiphenyl co-treated with the compound co-treated with 2,4,5,2',5'-pentachlorobiphenyl co-treated with 2,2',3',4,4',5-hexachlorobiphenyl co-treated with 2,4,5,2',4',5'-hexachlorobiphenyl co-treated with PCB 180] results in decreased expression of KCNMB2 mRNA (PMID 25510870)
- [2,4,4'-trichlorobiphenyl co-treated with the compound co-treated with 2,4,5,2',5'-pentachlorobiphenyl co-treated with 2,2',3',4,4',5-hexachlorobiphenyl co-treated with 2,4,5,2',4',5'-hexachlorobiphenyl co-treated with PCB 180] results in increased expression of KCNQ2 mRNA (PMID 25510870)
- [2,4,4'-trichlorobiphenyl co-treated with the compound co-treated with 2,4,5,2',5'-pentachlorobiphenyl co-treated with 2,2',3',4,4',5-hexachlorobiphenyl co-treated with 2,4,5,2',4',5'-hexachlorobiphenyl co-treated with PCB 180] results in increased expression of KCNQ5 mRNA (PMID 25510870)
- [2,4,4'-trichlorobiphenyl co-treated with the compound co-treated with 2,4,5,2',5'-pentachlorobiphenyl co-treated with 2,2',3',4,4',5-hexachlorobiphenyl co-treated with 2,4,5,2',4',5'-hexachlorobiphenyl co-treated with PCB 180] results in decreased expression of KCTD14 mRNA (PMID 25510870)
- [2,4,4'-trichlorobiphenyl co-treated with the compound co-treated with 2,4,5,2',5'-pentachlorobiphenyl co-treated with 2,2',3',4,4',5-hexachlorobiphenyl co-treated with 2,4,5,2',4',5'-hexachlorobiphenyl co-treated with PCB 180] results in increased expression of KCTD15 mRNA (PMID 25510870)
- [2,4,4'-trichlorobiphenyl co-treated with the compound co-treated with 2,4,5,2',5'-pentachlorobiphenyl co-treated with 2,2',3',4,4',5-hexachlorobiphenyl co-treated with 2,4,5,2',4',5'-hexachlorobiphenyl co-treated with PCB 180] results in increased expression of KDM5B mRNA (PMID 25510870)
- [2,4,4'-trichlorobiphenyl co-treated with the compound co-treated with 2,4,5,2',5'-pentachlorobiphenyl co-treated with 2,2',3',4,4',5-hexachlorobiphenyl co-treated with 2,4,5,2',4',5'-hexachlorobiphenyl co-treated with PCB 180] results in increased expression of KDM6B mRNA (PMID 25510870)
- [2,4,4'-trichlorobiphenyl co-treated with the compound co-treated with 2,4,5,2',5'-pentachlorobiphenyl co-treated with 2,2',3',4,4',5-hexachlorobiphenyl co-treated with 2,4,5,2',4',5'-hexachlorobiphenyl co-treated with PCB 180] results in increased expression of KDR mRNA (PMID 25510870)
- [2,4,4'-trichlorobiphenyl co-treated with the compound co-treated with 2,4,5,2',5'-pentachlorobiphenyl co-treated with 2,2',3',4,4',5-hexachlorobiphenyl co-treated with 2,4,5,2',4',5'-hexachlorobiphenyl co-treated with PCB 180] results in increased expression of KEL mRNA (PMID 25510870)
- [2,4,4'-trichlorobiphenyl co-treated with the compound co-treated with 2,4,5,2',5'-pentachlorobiphenyl co-treated with 2,2',3',4,4',5-hexachlorobiphenyl co-treated with 2,4,5,2',4',5'-hexachlorobiphenyl co-treated with PCB 180] results in increased expression of KIF15 mRNA (PMID 25510870)
- [2,4,4'-trichlorobiphenyl co-treated with the compound co-treated with 2,4,5,2',5'-pentachlorobiphenyl co-treated with 2,2',3',4,4',5-hexachlorobiphenyl co-treated with 2,4,5,2',4',5'-hexachlorobiphenyl co-treated with PCB 180] results in decreased expression of KIF17 mRNA (PMID 25510870)

Compound: 2,5,2',5'-tetrachlorobiphenyl (MeSH C009407)
